BRIP1 (BRCA1 interacting DNA helicase 1)
Homo sapiens, CollecTRI2

Regulator class: candidate transcription cofactor
Content: signed links from curated resources and from text mining of abstracts (ExTRI2); counts in brackets are statements of an increase or a decrease

Activated targets (6):
- CHEK1 (checkpoint kinase 1): ExTRI2; PMID 26055704
- DYNLL1 (dynein light chain LC8-type 1): ExTRI2; PMID 38019301
- FANCD2 (FA complementation group D2): ExTRI2; PMID 20676667, 26336824
- PLK1 (polo like kinase 1): ExTRI2 (3 up, 0 down); PMID 24167712, 25483079
- REG3A (regenerating family member 3 alpha): ExTRI2 (2 up, 0 down); PMID 31767869
- SPRTN (SprT-like N-terminal domain): ExTRI2; PMID 36608669

Repressed targets (9):
- MCAM (melanoma cell adhesion molecule): ExTRI2; PMID 24040146
- WIPF1 (WAS/WASL interacting protein family member 1): ExTRI2; PMID 24040146
- ELF3 (E74 like ETS transcription factor 3): ExTRI2; PMID 24040146
- ARHGAP44 (Rho GTPase activating protein 44): ExTRI2; PMID 24040146
- PCSK5 (proprotein convertase subtilisin/kexin type 5): ExTRI2; PMID 24040146
- COL8A1 (collagen type VIII alpha 1 chain): ExTRI2 (1 up, 1 down); PMID 32818022, 24040146
- GAS1 (growth arrest specific 1): ExTRI2; PMID 24040146
- SATB1 (SATB homeobox 1): ExTRI2; PMID 24040146
- HMOX1 (heme oxygenase 1): ExTRI2; PMID 23562577

Targets with no sign in the literature, given a positive sign by the database's default rules (11):
- ATM (ATM serine/threonine kinase): ExTRI2; PMID 16115458
- ATR (ATR checkpoint kinase): ExTRI2; PMID 16115458
- BACH1 (BTB domain and CNC homolog 1): ExTRI2; PMID 16153896
- BARD1 (BRCA1 associated RING domain 1): TRRUST; PMID 20451671
- BLM (BLM RecQ like helicase): ExTRI2; PMID 21240188
- BRCA1 (BRCA1 DNA repair associated): ExTRI2; PMID 16115458
- FANCI (FA complementation group I): ExTRI2; PMID 26336824
- FGF22 (fibroblast growth factor 22): ExTRI2; PMID 30803369
- HLTF (helicase like transcription factor): ExTRI2; PMID 30232006
- MLH1 (mutL homolog 1): TRRUST; PMID 24351291
- NBN (nibrin): ExTRI2; PMID 16115458
